uncharacterized protein
KEGG ortholog K07338

## Functional classification
* KEGG Orthology (KO) > Not Included in Pathway or Brite > Poorly characterized > Function unknown

## Genes in model organisms
* Pseudomonas aeruginosa PAO1: PA4372

## Cross-references
* COG: COG3489
